Chlormadinone Acetate
Homo sapiens, Comparative Toxicogenomics Database, MeSH D002715

Chlormadinone Acetate results in decreased expression of mRNA:
- ACE2 (PMID 32808185)

Chlormadinone Acetate results in decreased activity of protein:
- AR (PMID 15316697)

Chlormadinone Acetate results in increased expression of mRNA:
- TMPRSS2 (PMID 32808185)

Interactions in context:
- Chlormadinone Acetate inhibits the reaction [SLC22A2 protein results in increased uptake of 4-(4-dimethylaminostyryl)-1-methylpyridinium] (PMID 21599003)
